Relations of Homo sapiens CCDC74BP1 in Comparative Toxicogenomics Database, through Pathway Commons

CCDC74BP1 is affected by sodium arsenite [PMID 34032870].